One subsystem of Canto-Encalada2022-FBA of simultaneous degradation of ammonia and pollutants (BioModels BIOMD0000001061), a genome-scale metabolic model of Nitrosomonas europaea: 4 reactions and 5 genes.
The model assigns no subsystems; reactions are grouped by the KEGG pathway of their KEGG reaction, so a group may be only a fragment of its pathway.

- Fumarate + H2O ⇌ L-Malate in the cytosol. Fumarase (EC 4.2.1.2), encoded by ALW85_RS11935. Rhea 12460, 12461; KEGG R01082; MetaNetX MNXR99705.
- L-Malate + Nicotinamide adenine dinucleotide ⇌ H+ + Nicotinamide adenine dinucleotide - reduced + Oxaloacetate in the cytosol. Malate dehydrogenase (EC 1.1.1.299, 1.1.1.37), encoded by ALW85_RS04035. Rhea 21432, 21433; KEGG R00342; MetaNetX MNXR101439.
- Acetyl-CoA + H2O + Oxaloacetate → Citrate + Coenzyme A + H+ in the cytosol. Citrate synthase (EC 2.3.3.1, 2.3.3.16, 2.3.3.3), encoded by ALW85_RS12370. Rhea 16845, 16846; KEGG R00351; MetaNetX MNXR96920.
- ATP + Coenzyme A + Succinate ⇌ ADP + Phosphate + Succinyl-CoA in the cytosol. Succinyl-CoA synthetase (ADP-forming) (EC 6.2.1.5), encoded by ALW85_RS00270 and ALW85_RS00275. Rhea 17661, 17662; KEGG R00405; MetaNetX MNXR104635.

Subsystem: Citrate cycle (TCA cycle)